MNXR182427: 1.8.1.4-RXN.c.araexp.BCAA-dehydrogenase-DH-lipoyl_Oxo-glutarate-dehydrogenase-lipoyl

Reaction: NADH (MNXM10) + H(+) (MNXM1) + Oxo-glutarate-dehydrogenase-lipoyl (MNXM727569) = BCAA-dehydrogenase-DH-lipoyl (MNXM727565) + NAD(+) (MNXM8)
Mass and charge balanced.
Compounds:
- NADH (MNXM10; chebi:57945), C21H27N7O14P2, charge -2, SMILES NC(=O)C1=CN([C@@H]2O[C@H](COP(=O)([O-])OP(=O)([O-])OC[C@H]3O[C@@H](N4C=NC5=C4N=CN=C5N)[C@H](O)[C@@H]3O)[C@@H](O)[C@H]2O)C=CC1
- H(+) (MNXM1; mnx:PROTON), H, charge 1, SMILES [H+]
- Oxo-glutarate-dehydrogenase-lipoyl (MNXM727569; seedM:cpd27765), C15H27N2O2S2*2, charge 1, SMILES [*]CC(=O)[C@H](CCCCNC(=O)CCCC[C@H]1CCSS1)[NH2+][*]
- BCAA-dehydrogenase-DH-lipoyl (MNXM727565; seedM:cpd22418), C15H29N2O2S2*2, charge 1, SMILES [*]CC(=O)[C@H](CCCCNC(=O)CCCCC(S)CCS)[NH2+][*]
- NAD(+) (MNXM8; chebi:57540), C21H26N7O14P2, charge -1, SMILES NC(=O)C1=CC=C[N+]([C@@H]2O[C@H](COP(=O)([O-])OP(=O)([O-])OC[C@H]3O[C@@H](N4C=NC5=C4N=CN=C5N)[C@H](O)[C@@H]3O)[C@@H](O)[C@H]2O)=C1
EC numbers: 1.8.1.4 (dihydrolipoyl dehydrogenase)

The same reaction in each source database:
- ModelSEED rxn37652 (1.8.1.4-RXN.c.araexp.BCAA-dehydrogenase-DH-lipoyl_Oxo-glutarate-dehydrogenase-lipoyl): NAD + BCAA-dehydrogenase-DH-lipoyl = NADH + H+ + Oxo-glutarate-dehydrogenase-lipoyl
